Relations of Homo sapiens XYLT2 in Comparative Toxicogenomics Database, through Pathway Commons

XYLT2 is affected by (-)-epigallocatechin 3-gallate [PMID 22079256]; 2-methylcholine [PMID 21179406]; Arsenic [PMID 25304211]; Copper [PMID 24690739]; N(alpha)-methyl-L-tryptophan [PMID 31054353]; S-(1,2-dichlorovinyl)-L-cysteine [PMID 35811015]; acrylamide [PMID 32763439]; aflatoxin B1 [PMID 30157460]; benzo[a]pyrene [PMID 27901495]; cisplatin [PMID 27392435]; copper(II) sulfate [PMID 19549813]; cyclosporin A [PMID 20106945, 25562108]; disulfiram [PMID 24690739]; doxorubicin [PMID 29803840]; hydrogen peroxide [PMID 20044591]; lead(0) [PMID 28903495]; lipopolysaccharide [PMID 35811015]; potassium chromate [PMID 22079256].